Drug: Doxylamine succinate and pyridoxine hydrochloride
KEGG drug D10357
Also called: Diclegis (TN)

[Properties]
* Component: Doxylamine succinate, Pyridoxine hydrochloride

[Efficacy]
* Anti-emetic

[Classification]
* Anatomical Therapeutic Chemical (ATC) classification > R RESPIRATORY SYSTEM > R06 ANTIHISTAMINES FOR SYSTEMIC USE > R06A ANTIHISTAMINES FOR SYSTEMIC USE > R06AA Aminoalkyl ethers > R06AA59 Doxylamine, combinations
* USP drug classification > Antiemetics > Antiemetics, Other > Doxylamine Succinate/ Pyridoxine Hydrochloride

[Comment]
* Treatment of nausea and vomiting
* ATC code: R06AA59
* Product: D10357<US>

[Cross-references]
* PubChem: 172232450
